SynGO synapse annotation of Oprk1
Organism: Rattus norvegicus
Type: Gene Ontology causal activity model
Rationale: The paper examines the localization of kappa-type opioid receptor in dopaminergic terminals at the nucleus Accumbens using electron microscopic immunocytochemistry. Fig. 4 shows a DAT-containing terminal in contact with kappa-type immunoreactive dendritic spines. The dendritic spine shows kappa-type opioid receptor labeling at the postsynaptic density and along extrasynaptic portions of the plasma membrane. The fraction of kappa-type opioid receptor immunoreactivities which opposes DAT labeling is quantified in table 1. 2/7/2017 Pim - Based on the known transmembrane topology of the protein, the "integral component of ... membrane" term was chosen.. Experimental description: 'Rats were anesthetized with 100 mg/kg i.p. sodium pentobarbital and perfused through the ascending aorta with 1) 10 ml of heparin (1,000 U/ml) in saline; 2) 50 ml of 3.75% acrolein (Polysciences, Warrington, PA)'

Annotated activities:
1. activity of Oprk1 [electron microscopy, immunodetection assay: PMID 11746715]
   occurs in: postsynaptic membrane (part of striatum) [PMID 11746715]

Gene products: Oprk1